Relations of Homo sapiens HAUS8 in Comparative Toxicogenomics Database, through Pathway Commons
Pathway Commons computed the links between genes from records about chemicals. Many just mean that two genes share a chemical or a treatment in the cited papers.

HAUS8 is affected by 2,3,7,8-tetrachlorodibenzodioxine [PMID 22574217]; CGP 52608 [PMID 28238834]; FR900359 [PMID 37730182]; Resveratrol [PMID 19167446, 23557933]; acrylamide [PMID 32763439]; aflatoxin B1 [PMID 30157460]; atrazine [PMID 22378314]; benzo[a]pyrene [PMID 30157460]; benzo[a]pyrene diol epoxide I [PMID 20382639]; benzo[e]pyrene [PMID 30157460]; bis(2-chloroethyl) sulfide [PMID 25102026]; bisphenol A [PMID 29275510, 30816183, 32528016, 33376534]; caffeine [PMID 35688186]; calcitriol [PMID 21592394]; copper(II) sulfate [PMID 19549813]; coumestrol [PMID 19167446]; dioxygen [PMID 26516004]; ivermectin [PMID 32959892]; lead(0) [PMID 28903495]; leflunomide [PMID 28988120]; methapyrilene [PMID 30157460]; methyl methanesulfonate [PMID 23649840]; perfluorooctanoic acid [PMID 36326898]; sodium arsenite [PMID 34032870]; sunitinib [PMID 31533062].
HAUS8 is affected by temozolomide [PMID 31758290]; testosterone [PMID 21592394]; valproic acid [PMID 28001369].
HAUS8 is in a complex with RORA.